TolQ protein (tolQ, PA0969)

Organism: Pseudomonas aeruginosa PAO1
Location: Outer Membrane Vesicle
General function: transport, protein transport